SAL1 (SGD:S000005027)
GO-CAM causal activity model. Organism: Saccharomyces cerevisiae S288C.

Annotated activities:
- SAL1 has ATP:ADP antiporter activity [mutant phenotype: PMID 18485069]
- SAL1 has calcium ion binding [direct assay: PMID 15238515]
- SAL1 acts in mitochondrial transport [mutant phenotype: PMID 18485069]
- SAL1 acts in ATP transport [mutant phenotype: PMID 18485069]
- SAL1 acts in ADP transport [mutant phenotype: PMID 18485069]
Other statements:
- SAL1 (located in mitochondrion) [high throughput direct assay: PMID 16823961]